# MalI regulon

Organism: Enterobacter sp. 638
Source: RegPrecise 3
Regulator type: Transcription factor
Regulation mode: repressor
Size: 3 genes in 2 operons
Method: comparative genomics reconstruction; positions are relative to the first gene's start codon

Regulated operons:
- malX-malY. Sites: ACGGTAAAACGTTTTATCAA at -149 (score 6.8); TTGGTAAAACGTTTTATCTT at -70 (score 6.4). Genes: malX (Ent638_1827): PTS system, maltose and glucose-specific IIC component (EC 2.7.1.69) / PTS system, maltose and glucose-specific IIB component (EC 2.7.1.69); malY (Ent638_1826): Cystathionine beta-lyase (EC 4.4.1.8) / Maltose regulon modulator.
- malI. Sites: AAGATAAAACGTTTTACCAA at -127 (score 6.7); TTGATAAAACGTTTTACCGT at -48 (score 5.9). Genes: malI (Ent638_1828): Maltose regulon regulatory protein MalI.

Biological process: Maltose utilization
Regulator family: LacI
Regulator locus tag: Ent638_1828
Regulog: MalI - Enterobacteriales
